Apaf1 (MGI:MGI:1306796)
GO-CAM causal activity model. Organism: Mus musculus.

Annotated activities:
- Apaf1 has cysteine-type endopeptidase activator activity involved in apoptotic process [direct assay: PMID 10830166, PMID 15271982]
- Apaf1 has identical protein binding; input Apaf1 [physical interaction: PMID 10830166, PMID 15907471]
- Apaf1 acts causally upstream of or within neuron apoptotic process (occurs in CNS neuron (sensu Vertebrata); occurs in cerebral cortex) [genetic interaction: PMID 15703386]
- Apaf1 acts causally upstream of or within regulation of apoptotic DNA fragmentation (occurs in cerebral cortex; occurs in CNS neuron (sensu Vertebrata)) [genetic interaction: PMID 15703386]
- Apaf1 acts causally upstream of or within brain development [mutant phenotype: PMID 9753321]
- Apaf1 acts causally upstream of or within intrinsic apoptotic signaling pathway [direct assay: PMID 15271982]
- Apaf1 acts causally upstream of or within forebrain development (results in development of forebrain) [mutant phenotype: PMID 9216040]
- Apaf1 acts causally upstream of or within neural tube closure [mutant phenotype: PMID 11504943, PMID 9216040]
- Apaf1 acts causally upstream of or within multicellular organism development [mutant phenotype: PMID 9753320]
- Apaf1 acts causally upstream of or within positive regulation of apoptotic signaling pathway [genetic interaction: PMID 16183742]
- Apaf1 acts causally upstream of or within obsolete positive regulation of cysteine-type endopeptidase activity (occurs in cerebral cortex) [genetic interaction, mutant phenotype: PMID 15703386]
- Apaf1 acts causally upstream of or within obsolete positive regulation of cysteine-type endopeptidase activity [mutant phenotype: PMID 15776018]
Other statements:
- Apaf1 (located in cytosol (part of fibroblast)) [direct assay: PMID 15271982]
- Apaf1 (located in cytosol) [author statement supported by traceable reference: PMID 9753320]
- Apaf1 (located in nucleus (part of fibroblast)) [direct assay: PMID 15271982]